Reaction: D-Carnitine + ATP + CoA = (S)-carnitinyl-CoA + ADP + phosphate
Not balanced or not checked.
Compounds:
- D-Carnitine (MNXM1102523; biggM:crn__D)
- ATP (MNXM3; chebi:30616), C10H12N5O13P3, charge -4, SMILES NC1=NC=NC2=C1N=CN2[C@@H]1O[C@H](COP(=O)([O-])OP(=O)([O-])OP(=O)([O-])[O-])[C@@H](O)[C@H]1O
- CoA (MNXM727276; chebi:57287), C21H32N7O16P3S, charge -4, SMILES CC(C)(COP(=O)([O-])OP(=O)([O-])OC[C@H]1O[C@@H](N2C=NC3=C2N=CN=C3N)[C@H](O)[C@@H]1OP(=O)([O-])[O-])[C@@H](O)C(=O)NCCC(=O)NCCS
- (S)-carnitinyl-CoA (MNXM3411; chebi:62047), C28H46N8O18P3S, charge -3, SMILES CC(C)(COP(=O)([O-])OP(=O)([O-])OC[C@H]1O[C@@H](N2C=NC3=C2N=CN=C3N)[C@H](O)[C@@H]1OP(=O)([O-])[O-])[C@@H](O)C(=O)NCCC(=O)NCCSC(=O)C[C@H](O)C[N+](C)(C)C
- ADP (MNXM40333; chebi:456216), C10H12N5O10P2, charge -3, SMILES NC1=NC=NC2=C1N=CN2[C@@H]1O[C@H](COP(=O)([O-])OP(=O)([O-])[O-])[C@@H](O)[C@H]1O
- phosphate (MNXM9; chebi:43474), HO4P, charge -2, SMILES [H]OP(=O)([O-])[O-]

The same reaction in each source database:
- BiGG: ADP C10H12N5O10P2 + D-carnitinyl-CoA + Phosphate = ATP C10H12N5O13P3 + Coenzyme A + D-Carnitine

Names: D-Carnitine-CoA Ligase

Source identifiers: BiGG CRNDCAL2
MetaNetX MNXR190834
